Pathway figure: Targeting neural reflex circuits in immunity to treat kidney disease
Paper: Targeting neural reflex circuits in immunity to treat kidney disease. Mark D. Okusa, et al. Nat Rev Nephrol. 2017 Nov;13(11):669-680. PMC6049817, F1
Automatic matches of the figure's words to Homo sapiens gene names (unchecked): C1QA, C1QC, CHAT, C1R, C1QB, ITPRIP, NTS, C1S

Caption: Afferent vagus nerve fibres transmit danger signals from peripheral organs to the nucleus tractus solitarius (NTS). This signalling leads to activation of the efferent vagus nerve arising in the dorsal motor nucleus of the vagus (DMV), and of the splenic nerve, leading to noradrenaline release in the spleen. This noradrenaline release activates choline acetyltransferase positive (ChAT+) T cells, which express β2-Activated ChAT + T cells release acetylcholine, which binds to α7 nicotinic acetylcholine receptors (α7nAChRs) on macrophages, leading to suppression of the release of pro-inflammatory cytokines and reduced inflammation and/or tissue injury. In addition to activation of this cholinergic anti-inflammatory pathway (CAP) by this vagal preganglionic efferent pathway, direct stimulation of brainstem C1 neurons (or indirect stimulation by a variety of physiological stressors) elicits activation of the CAP via a sympathetic efferent pathway that might involve C1 projections to sympathetic preganglionic neurons (which innervate sympathetic ganglia such as the coeliac and suprarenal ganglia) or other C1 projections in the brain that stimulate a sympathetic pathway. Dashed lines represent unconfirmed pathways, and solid lines represent confirmed pathways.
